# 4-aminobutyrate aminotransferase (gene ABAT, UniProt A2VDK2, BMDBP00222)

Organism: Bos taurus
Type: enzyme
General function: Amino acid transport and metabolism

## Associated metabolites
Pyridoxal 5'-phosphate